Ras association domain-containing protein 4 (gene RASSF4, UniProt Q9H2L5, HMDBP08525, locus 10q11.21)

Organism: Homo sapiens
General function: Involved in signal transduction
Specific function: Potential tumor suppressor. May act as a KRAS effector protein. May promote apoptosis and cell cycle arrest
Domains: RA (PF00788)

Associated metabolites:
Guanosine triphosphate

Gene Ontology:
Function: protein binding; binding
Process: biological regulation; regulation of biological process; regulation of cellular process; signal transduction

References:
PMID 15489334, PMID 15164054, PMID 17974005, PMID 15574778